Regulated entity: DKK3
Type: protein
Organism: Homo sapiens
Identifier: Q9UBP4
Protein name: Dickkopf-related protein 3

Curated causal relations that act on it:
1. hsa-miR-183-5p (microRNA) represses the expression of DKK3 by post transcriptional regulation.
  Evidence (PMID 23538390; Homo sapiens, PC-3 cell): This is the first report to show that the oncogenic miR-183 activates the Wnt/b-catenin pathway by directly inhibiting tumour suppressors Dkk-3 and SMAD4 in PC.  indicating that Dkk-3 and SMAD4 are direct targets of miR-183.
2. hsa-miR-582-3p (microRNA) represses the expression of DKK3 by post transcriptional regulation.
  Evidence (PMID 26468775; Homo sapiens, NCI-H1703 cell): MiR-582-3p directly targets multiple negative regulators of the Wnt pathway.   Overall, our results demonstrate that miR-582-3p activates Wnt signalling by targeting AXIN2, DKK3 and SFRP1 enhances stem cell-like traits; and leads to tumour recurrence and poor prognosis in NSCLC patients.
3. hsa-miR-92a-3p (microRNA) represses the expression of DKK3 by post transcriptional regulation.
  Evidence (PMID 21572098; Homo sapiens, SH-SY5Y cell): We also documented that the MYCN-regulated miRNAs, miR-92a, mir-92b, efficiently decreased expression of a luciferase reporter containing the 3'UTR sequence from DKK3.
4. hsa-miR-92b-5p (microRNA) represses the expression of DKK3 by post transcriptional regulation.
  Evidence (PMID 21572098; Homo sapiens, SH-SY5Y cell): We also documented that the MYCN-regulated miRNAs, miR-92a, mir-92b, efficiently decreased expression of a luciferase reporter containing the 3'UTR sequence from DKK3.
5. IRX1 (Iroquois-class homeodomain protein IRX-1) represses the expression of DKK3 by transcriptional regulation (indirect).
  Evidence (PMID 20440264; Homo sapiens, SGC-7901 cell): We identified a number of target genes by global microarray analysis after IRX1 transfection combined with real-time PCR and chromatin immunoprecipitation assay.  Downregulation of BDKRB2, PHYHIPL, HIST2H2BE, FGF7, PTGER1, NPTX1, EGR1, COL9A3, CUGBP2, DKK3 and BPI was confirmed.